Automatic matches of the figure's words to Homo sapiens gene names (unchecked): ALAS1, NRF1, RORA, CLOCK, BMAL1
Automatic matches of the figure's words to Mus musculus gene names (unchecked): Alas1, Nrf1, Rora, Clock, Bmal1

Caption: The Rev-erbα/PGC-1α pathway regulating heme homeostasis. Heme promotes Rev-erbα repression of PGC-1α, thereby reducing ALAS1 gene expression and heme biosynthesis. Conversely, low heme levels reduce Rev-erbα repression, enhancing PGC-1α stimulation of heme synthesis via transcriptional activation of the rate-limiting enzyme ALAS1.
Paper: Negative feedback maintenance of heme homeostasis by its receptor, Rev-erbα. Nan Wu, et al. Genes Dev. 2009 Sep 15;23(18):2201-2209. PMC2751986, F7
Pathway figure: Rev-erbA/PGC-1A pathway regulating heme homeostasis
